elovl2, ELOVL fatty acid elongase 2 (Danio rerio)
=================================================

Lipid-related gene in the LIPID MAPS Proteome Database (LMP012194). Gene ID 678614. UniProt Q1RM84.

Synonyms: zgc:136352
Catalytic Activity: A very-long-chain acyl-CoA + malonyl-CoA = CoA + a very-long-chain 3-oxoacyl-CoA + CO(2).
Similarity: Belongs to the ELO family.
GO function: transferase activity (IEA)
GO process: fatty acid biosynthetic process (IEA)
GO component: integral component of membrane (IEA)
Domains: ELO family